ATPase F1/V1 alpha/A and beta/B subunit family
Organism: Homo sapiens
Source: HGNC, mainclass

Members (5):
- ATP5F1A, ATP5F1B, ATP6V1A, ATP6V1B1, ATP6V1B2